Pathway: gluconeogenesis
Organism: Finegoldia magna (strain ATCC 29328 / DSM 20472 / WAL 2508) (Peptostreptococcus magnus)

Class: Carbohydrate biosynthesis

Member: Fructose-1,6-bisphosphatase class 3, gene fbp (FMG_0509), UniProt B0S0K3, EC 3.1.3.11
  beta-D-fructose 1,6-bisphosphate + H2O = beta-D-fructose 6-phosphate + phosphate [RHEA:11064]
  Cofactors: Mn(2+)
  Evidence for the pathway: by sequence model
Member: Triosephosphate isomerase, gene tpiA (FMG_0791), UniProt B0S1G9, EC 5.3.1.1
  D-glyceraldehyde 3-phosphate = dihydroxyacetone phosphate [RHEA:18585]
  Location: Cytoplasm
  Function: Involved in the gluconeogenesis. Catalyzes stereospecifically the conversion of dihydroxyacetone phosphate (DHAP) to D-glyceraldehyde-3-phosphate (G3P).
  Evidence for the pathway: by sequence model
